MNXR156323: Transport of 2-Hydroxy-3-Methyl-Valerate

Reaction: (2R,3R)-2-hydroxy-3-methylpentanoic acid (MNXM734626) [side 1] = (2R,3R)-2-hydroxy-3-methylpentanoic acid (MNXM734626) [side 2]
Mass and charge balanced. Transport between compartments.
Compounds:
- (2R,3R)-2-hydroxy-3-methylpentanoic acid (MNXM734626; chebi:89228), C6H12O3, charge 0, SMILES CC[C@@H](C)[C@@H](O)C(=O)O

The same reaction in each source database:
- BiGG 2H3MVte (Transport of 2-Hydroxy-3-Methyl-Valerate): 2-Hydroxy-3-Methyl-Valerate [extracellular] = 2-Hydroxy-3-Methyl-Valerate [cytosol]
- BiGG EX_2h3mv_e (Exchange of 2-Hydroxy-3-Methyl-Valerate): 2-Hydroxy-3-Methyl-Valerate [model boundary] = 2-Hydroxy-3-Methyl-Valerate [extracellular]
- VMH 2H3MVte: 2-Hydroxy-3-Methyl-Valerate [cytosol] => 2-Hydroxy-3-Methyl-Valerate [extracellular]
